Estriol
Ictalurus punctatus, Comparative Toxicogenomics Database, MeSH D004964

Estriol binds to protein:
- ESR1, ESR2 (PMID 19913605)
